Figure illustrates the interaction between TGFB signaling, HER2 signaling, and integrin pathways in promoting EMT, tumor growth, and metastasis
Transforming growth factor-β and integrins: key players in EMT and breast cancer progression. Prasanna Srinivasan Ramalingam, et al. Cancer Cell Int. 2026;26(NA). PMC13014860, F4

The figure illustrates the interaction between TGF-β signaling, HER2 signaling, and integrin pathways in promoting EMT, tumor growth, and metastasis. TGF-β activates Smad2 and Smad3 via phosphorylation, leading to their nuclear translocation and regulation of EMT-related gene expression, establishing an EMT signature. HER2 signaling interacts with TGF-β signaling to amplify the EMT response. Simultaneously, integrin signaling through Talin and FAK (Focal Adhesion Kinase) activates downstream pathways, including RhoA, ROCK, and Vinculin, which promote cell adhesion and invasion. CdGAP acts as a central mediator linking TGF-β/Smad and integrin/FAK signaling, contributing to EMT and tumor progression. DLC1 (Deleted in Liver Cancer 1) inhibits RhoA signaling, serving as a potential suppressor in this pathway

Possible Homo sapiens genes, matched automatically to the figure's text: SMAD2, SMAD3, DLC1, RHOA
